EC 3.1.22.1: deoxyribonuclease II (BRENDA) (part 3 of 3)
Reaction: endonucleolytic cleavage to nucleoside 3'-phosphates and 3'-phosphooligonucleotide end-products

Protein in Rattus norvegicus: Dnase2 (Q9QZK8), Dnase2b (Q9QZK9) [MacLea 2003b]; Fischer [Chahory 2004]; studied in [Fombonne 2006, Valamanesh 2007, Torriglia 2008]
Natural substrates and products in Rattus norvegicus: DNA + H2O -> 3'-phosphooligonucleotides + 5'-hydroxyoligonucleotides (The LEI/L-DNase II pathway is activated in light-induced retinal degeneration) [Chahory 2004]
Source tissue in Rattus norvegicus: GH4-C1 cell (somato-lactotrope cell) [Fombonne 2006]; retina [Valamanesh 2007]; F-258 cell [Torriglia 2008]; retina (is activated in light-induced retinal degeneration) [Torriglia 2008]
Post-translational modification in Rattus norvegicus: proteolytic modification (epidermal growth factor triggers a cleavage of Leukocyte Elastase Inhibitor precursor into L-DNase II, its subsequent enzymatic activation and nuclear translocation) [Fombonne 2006]
Application in Rattus norvegicus: medicine (epidermal growth factor triggers a cleavage of Leukocyte Elastase Inhibitor precursor into L-DNase II, its subsequent enzymatic activation and nuclear translocation. Epidermal growth factor-induced cell death can be blocked by paraptosis inhibitor AIP-1/alix) [Fombonne 2006]; medicine (incubation of retinal cells in the presence of corticoids induces a specific and dose-dependent reduction of cell viability. L-Dnase II is not involved) [Valamanesh 2007]; medicine (is involved in apoptosis, LEI/LDNase II is activated mostly after metabolic stress) [Torriglia 2008]
Names used in Rattus norvegicus: DNase IIalpha [MacLea 2003b]; DNase IIbeta [MacLea 2003b]; L-DNase II [Chahory 2004, Torriglia 2008]; LEI [Fombonne 2006]; acid DNase [Torriglia 2008]; LEI-derived DNase II [Torriglia 2008]; leukocyte elastase inhibitor-derived DNase II [Torriglia 2008]

Protein in Chlamys islandica: studied in [Overbo 2006a, Overbo 2006b]
Substrates and products in Chlamys islandica: DNA + H2O -> 3'-phosphooligonucleotides + 5'-hydroxyoligonucleotides (velocity of DNA degradation is four times higher for dsDNA than for ssDNA) [Overbo 2006a]; dsDNA + H2O -> oligonucleotides + ? (velocity of DNA degradtion is four times higher four dsDNA than for ssDNA) [Overbo 2006b]; ssDNA + H2O -> oligonucleotides + ? (velocity of DNA degradtion is four times higher four dsDNA than for ssDNA) [Overbo 2006b]
Metals and ions in Chlamys islandica: no requirement for divalent cations [Overbo 2006a]; presence of Mg2+ is not required [Overbo 2006b]
Specific activity in Chlamys islandica: 302000 µmol/min/mg (pH 5.0) [Overbo 2006b]
Source tissue in Chlamys islandica: viscus [Overbo 2006a]
Subunits in Chlamys islandica: monomer (1 * 42000, SDS-PAGE) [Overbo 2006a]; x * 42000, SDS-PAGE [Overbo 2006b]
Molecular weight in Chlamys islandica: 42000 Da (gel filtration) [Overbo 2006a]; 42000 Da (x * 42000, SDS-PAGE) [Overbo 2006b]
pH optimum in Chlamys islandica: 6 [Overbo 2006a]; 5.6 (substrate ssDNA) [Overbo 2006b]; 6 (substrate dsDNA) [Overbo 2006b]
pH range in Chlamys islandica: 5-6.8 (pH 5.0: about 40% of maximal activity, pH 6.8: about 15% of maximal activity) [Overbo 2006a]; 7.2 (no activity above) [Overbo 2006b]

Protein in Ophiocordyceps sinensis: studied in [Ye 2004]
Substrates and products in Ophiocordyceps sinensis: DNA + H2O -> ? (the enzyme acts on both dsDNA and ssDNA, dsDNA is preferred, the enzyme causes double-strand breaks in DNA substrates and generates 3-phosphate and 5-OH termini) [Ye 2004]
Inhibitors (-) in Ophiocordyceps sinensis: CaCl2 (above 200 mM) [Ye 2004]; KCl (above 300 mM) [Ye 2004]; MgCl2 (above 150 mM) [Ye 2004]; MnCl2 (above 200 mM) [Ye 2004]; NaCl (above 300 mM) [Ye 2004]; ZnCl2 (above 150 mM) [Ye 2004]
Source tissue in Ophiocordyceps sinensis: mycelium (cultured) [Ye 2004]
Subunits in Ophiocordyceps sinensis: x * 34000, SDS-PAGE [Ye 2004]
Molecular weight in Ophiocordyceps sinensis: 34000 Da (x * 34000, SDS-PAGE) [Ye 2004]
pH optimum in Ophiocordyceps sinensis: 5.5 [Ye 2004]
pH range in Ophiocordyceps sinensis: 4-7.5 (pH 4.0: about 30% of maximal activity, pH 7.5: about 45% of maximal activity) [Ye 2004]
Temperature optimum in Ophiocordyceps sinensis: 55 °C [Ye 2004]
Temperature range in Ophiocordyceps sinensis: 40-70 °C (40°C: about 70% of maximal activity, 70°C: about 50% of maximal activity) [Ye 2004]
pI in Ophiocordyceps sinensis: 7.5 (isoelectric focusing) [Ye 2004]
Names used in Ophiocordyceps sinensis: acid deoxyribonuclease [Ye 2004]

Protein in Mytilus galloprovincialis: studied in [Fafandel 2008]; A0A3L5TW17 [Kovacic 2015]
Activators (+) in Mytilus galloprovincialis: copper sulphate (increases enzyme activity in the digestive gland) [Fafandel 2008]; gasoline (increases enzyme activity in the digestive gland and in hemocytes) [Fafandel 2008]
Inhibitors (-) in Mytilus galloprovincialis: copper sulphate (suppresses enzyme activity in hemocytes) [Fafandel 2008]
Function in Mytilus galloprovincialis: physiological function (deoxyribonuclease II has a major role in cellular DNA degradation) [Kovacic 2015]
Localisation in Mytilus galloprovincialis: lysosome (the enzyme is localized in the lysosomal vacuolar system of both gill and digestive gland tissues) [Kovacic 2015]
Source tissue in Mytilus galloprovincialis: digestive gland (specific activity of acid DNase of unexposed, control mussels is higher in the hemocytes than in the digestive gland) [Fafandel 2008]; hemocyte (specific activity of acid DNase of unexposed, control mussels is higher in the hemocytes than in the digestive gland) [Fafandel 2008]; digestive gland (in the digestive gland, high DNase activity is observed in relation to food availability and spawning) [Kovacic 2015]; gill (higher enzyme activity in the gills observed in the autumn/winter period can be associated with feeding and cellular adaptation to low seawater temperatures) [Kovacic 2015]
Post-translational modification in Mytilus galloprovincialis: proteolytic modification (post-translational proteolytic processing (from a 48000 Da protein to a 37000 Da protein) is not an essential step for the activation of DNase.) [Kovacic 2015]
Molecular weight in Mytilus galloprovincialis: 37000 Da (two active DNase isoforms are detected in the digestive gland (48 and 37 kDa) and one in the gills (48 kDa)) [Kovacic 2015]; 48000 Da (two active DNase isoforms are detected in the digestive gland (48 and 37 kDa) and one in the gills (48 kDa)) [Kovacic 2015]
Application in Mytilus galloprovincialis: potential of acid DNase response in mussels to serve as a biomarker of contaminant exposure, whereby the digestive gland is a suitable tissue for discrimination of polluted areas from maricultured area. Since acid DNase activity in mussel Mytilus galloprovincilais is tissue-specific and pollutant-specific the digestive gland/hemocyte (Hep/Hem) ratio reveals a pollutant effect that can not be detected by acid DNase measurement in single tissue only [Fafandel 2008]
Names used in Mytilus galloprovincialis: acid DNase [Fafandel 2008]

Protein in Trichinella spiralis: studied in [Liu 2008]; Q32R69, Q32R75 [Qi 2018]
Activators (+) in Trichinella spiralis: the His in WLVHT is an active center [Liu 2008]
Source tissue in Trichinella spiralis: muscle larvae stage, newborn stage and adult stage [Liu 2008]; cuticle (the enzyme is mainly located at the cuticle and stichosome of the nematode) [Qi 2018]; stichosome (the enzyme is mainly located at the cuticle and stichosome of the nematode) [Qi 2018]
Cloning in Trichinella spiralis: expression in Escherichia coli DH5alpha [Qi 2018]
Application in Trichinella spiralis: medicine (DNase II in Trichinella spiralis are secreted into circulation to cleave undigested DNA from apoptotic host cells, which reduces the innate immune response. The role played by DNase II in Trichinella spiralis may be a self-protective mechanism. DNase IIbeta or DNase II of Trichinella spiralis can be considered a candidate protein for therapy of autoimmune diseases, DNase IIĀdeficient diseases, or cancer) [Liu 2008]; medicine (the enzymes DNase II-1 and DNase II-7 are the potential target molecules for anti-Trichinella vaccine for blocking both larval invasion and development) [Qi 2018]
Names used in Trichinella spiralis: DNase II [Liu 2008, Qi 2018]; DNase IIbeta [Liu 2008]; DNase II-1 [Qi 2018]; DNase II-7 [Qi 2018]; TsDNase II-1 [Qi 2018]; TsDNase II-7 [Qi 2018]

Protein in Euglena gracilis: SM-ZK [Ikeda 2002]
Substrates and products in Euglena gracilis: DNA + H2O -> 3'-phosphooligonucleotides + 5'-hydroxyoligonucleotides (double-strand and single-strand DNA, but the enzyme acts preferentially on double-strand DNA; product: this endonuclease makes double-strand breaks in the DNA substrate) [Ikeda 2002]
Inhibitors (-) in Euglena gracilis: not: EDTA [Ikeda 2002]; Na2SO4 (above 50 mM) [Ikeda 2002]; NaCl (above 250 mM) [Ikeda 2002]
Molecular weight in Euglena gracilis: 45000 Da (SDS-PAGE) [Ikeda 2002]
pH optimum in Euglena gracilis: 5.3 [Ikeda 2002]
Temperature optimum in Euglena gracilis: 50 °C [Ikeda 2002]
Thermal stability in Euglena gracilis: 60 °C (stable for 15 min) [Ikeda 2002]; 80 °C (the activity completely disappears after heating for 15 min) [Ikeda 2002]
Oxidation stability in Euglena gracilis: the treatment with a reducing agent destroys the activity [Ikeda 2002]
Names used in Euglena gracilis: deoxyribonuclease II [Ikeda 2002]

Protein in Mammalia: commercial enzyme [Galcheva-Gargova 1985, Drew 1984, Shakhov 1982, Horz 1980a, Horz 1980b, Sollner-Webb 1978]
Natural substrates and products in Mammalia: DNA + H2O -> oligonucleotides + ? (prefers to cut purine-rich steps in duplex-DNA, will also attack heat-denatured and single-stranded substrates) [Drew 1984]; DNA + H2O -> oligonucleotides + ? [Horz 1980a, Horz 1980b, Sollner-Webb 1978]
Substrates and products in Mammalia: chromatin + H2O -> oligonucleotides + ? (SDS and proteinase K treated substrate; product: single-stranded regions in oligonucleotides are formed, not detected in untreated chromatin) [Galcheva-Gargova 1985]; duplex-oligonucleotide + H2O -> ? (20- and 16mers with specific sequences and structures like hairpin and duplex DNA, can cut bonds in a loop at nearly the same rate as in duplex DNA, doesn't require phosphate exposure or a double-stranded track) [Drew 1984]; DNA + H2O -> oligonucleotides + ? (SV40 minichromosome and naked SV40 DNA, preferentially cleaves the SV40 minichromosome at a distinct 72 bp modulator element, near the replication origin, near the T-ag binding site II and near the BamHI site, where termination of replication and late transcription occurs) [Shakhov 1982]; chromatin + H2O -> oligonucleotides + ? (mouse liver chromatin; product: 100 bp cleavage-pattern of H1-reconstituted chromatin, 200 bp cleavage-pattern at the internucleosomal cleavage site of H1-free chromatin) [Horz 1980a]; chromatin + H2O -> oligonucleotides + ? (chicken erythrocyte and yeast nuclei; product: 100 bp cleavage-pattern in the condensed form and 200 bp cleavage-pattern in the extended form) [Horz 1980b]; DNA + H2O -> oligonucleotides + ? (nearest cuts are staggered by 4 nucleotides, 3'end extending, staggered cuts are symmetrically located about a dyad axis in the nucleosome core) [Sollner-Webb 1978]
Molecular weight in Mammalia: 40000 Da [Drew 1984]
pH optimum in Mammalia: 4.8 [Drew 1984]

Protein in Oncorhynchus tshawytscha: salmon [Sieliwanowicz 1975, Yamamoto 1972]
Substrates and products in Oncorhynchus tshawytscha: DNA + H2O -> 3'-phosphooligonucleotides + 5'-hydroxyoligonucleotides (calf thymus DNA; product: limited digest yields fragments larger than tetranucleotides, exhaustive digestion yields mono-, di- and trinucleotides, where at the 3'-terminus G predominates) [Sieliwanowicz 1975]; DNA + H2O -> 3'-phosphooligonucleotides + 5'-hydroxyoligonucleotides (calf thymus DNA) [Yamamoto 1972]
Specific activity in Oncorhynchus tshawytscha: 1 unit defined as absorbance of digestion products at 260 nm/min/mg [Yamamoto 1972]; 38-42 U [Yamamoto 1972]
Source tissue in Oncorhynchus tshawytscha: testis [Sieliwanowicz 1975, Yamamoto 1972]
Molecular weight in Oncorhynchus tshawytscha: 38000 Da (gel filtration) [Yamamoto 1972]
pH stability in Oncorhynchus tshawytscha: 5 (no inactivation during incubation at 0°C or 30°C) [Yamamoto 1972]; 8.5 (inactivation at 30°C, not at 0°C) [Yamamoto 1972]
Purification in Oncorhynchus tshawytscha: to homogeneity by 4step chromatography techniques [Yamamoto 1972]

Protein in Viviparus viviparus: snail [Popov 2003]
Metals and ions in Viviparus viviparus: CuCl2 (high concentrations cause cyclic changes in the enzyme activity, the changes of enzyme activity are likely to be caused by adaption and compensation processes in the organisms of the molluscs exposed to toxicants in vivo) [Popov 2003]; CuSO4 (high concentrations cause cyclic changes in the enzyme activity, the changes of enzyme activity are likely to be caused by adaption and compensation processes in the organisms of the molluscs exposed to toxicants in vivo) [Popov 2003]
Activators (+) in Viviparus viviparus: bromobenzene (the changes of enzyme activity in vivo are likely to be caused by adaption and compensation processes in the organisms of the molluscs exposed to toxicants) [Popov 2003]; chlorobenzene (the changes of enzyme activity in vivo are likely to be caused by adaption and compensation processes in the organisms of the molluscs exposed to toxicants) [Popov 2003]; iodobenzene (the changes of enzyme activity in vivo are likely to be caused by adaption and compensation processes in the organisms of the molluscs exposed to toxicants) [Popov 2003]; phenol (the changes of enzyme activity in vivo are likely to be caused by adaption and compensation processes in the organisms of the molluscs exposed to toxicants) [Popov 2003]
Source tissue in Viviparus viviparus: hepatopancreas (five isoforms was detected) [Popov 2003]; liver [Popov 2003]

Protein in Acanthaster planci: Q75WF2 [Shiomi 2004]; studied in [Liu 2008]
Inhibitors (-) in Acanthaster planci: Mg2+ (about 35% inhibition at 0.1 mM, complete inhibition at 10 mM) [Shiomi 2004]
Subunits in Acanthaster planci: dimer (alphabeta, 10000 + 27000, both subunits are bridged by a disulfide bond, SDS-PAGE) [Shiomi 2004]
pH optimum in Acanthaster planci: 7.2 [Shiomi 2004]
pH range in Acanthaster planci: 7-8 (pH 7.0: about 65% of maximal activity, pH 8.0: about 40% of maximnal activity) [Shiomi 2004]
Application in Acanthaster planci: the DNase II from the crown-of-thorns starfish Acanthaster planci is toxic [Liu 2008]
Names used in Acanthaster planci: plancitoxin 1 [Shiomi 2004]; DNase II [Liu 2008]

Protein in Burkholderia thailandensis: BTH_II0389 (Q2T8B0) [Varela-Ramirez 2017]
Inhibitors (-) in Burkholderia thailandensis: Cu2+ (inhibited by copper ions and to a lesser extent manganese ions, but not inhibited by calcium, magnesium or zinc ions) [Varela-Ramirez 2017]; Mn2+ (inhibited by copper ions and to a lesser extent manganese ions, but not inhibited by calcium, magnesium or zinc ions) [Varela-Ramirez 2017]
Subunits in Burkholderia thailandensis: dimer [Varela-Ramirez 2017]
Molecular weight in Burkholderia thailandensis: 40301 Da (calculated from sequence) [Varela-Ramirez 2017]
pI in Burkholderia thailandensis: 7 (calculated from sequence) [Varela-Ramirez 2017]
Crystal structure in Burkholderia thailandensis: crystals of BthDNase II grown from a solution containing 0.0004 ml of protein at 26.5 mg/ml and 0.0004 ml of precipitant equilibrated against 0.080 ml of precipitant (100 mM BisTris pH 6.5, 28% (w/v) PEG MME 2000). A single crystal is cryo-protected with 15% (v/v) ethylene glycol and vitrified in liquid nitrogen. Crystal structure solved at 1.65 A resolution [Varela-Ramirez 2017]
Cloning in Burkholderia thailandensis: expression in Escherichia coli [Varela-Ramirez 2017]
Names used in Burkholderia thailandensis: DNase II [Varela-Ramirez 2017]

Protein in Cavia porcellus: guinea pig [Eshima 1983]
Substrates and products in Cavia porcellus: DNA + H2O -> oligonucleotides + ? (E. coli DNA) [Eshima 1983]
Inhibitors (-) in Cavia porcellus: bovine serum albumin (90% inhibition at 0.015 mg/ml, addition of inhibitor changes pH-activity curve, optimal pH shifted to the alkaline side, DNA substrate compete with inhibitor and reverses inhibitor action) [Eshima 1983]
Source tissue in Cavia porcellus: intestinal mucosa [Eshima 1983]; kidney [Eshima 1983]; spleen [Eshima 1983]
Purification in Cavia porcellus: partial [Eshima 1983]

Protein in Ovis aries aries: sheep [Slor 1970]
Natural substrates and products in Ovis aries aries: DNA + H2O -> oligonucleotides + ? [Slor 1970]
Specific activity in Ovis aries aries: 1 unit defined as absorbance of digestion products at 260 nm/min/mg [Slor 1970]; 0.082 U [Slor 1970]
Source tissue in Ovis aries aries: spleen [Slor 1970]
Purification in Ovis aries aries: to homogeneity by 6step chromatography techniques [Slor 1970]

Protein in Schistosoma japonicum: Q5DFP6 [Hou 2015]
Substrates and products in Schistosoma japonicum: DNA + H2O -> ? (the enzyme possesses a typical divalent iron-independent DNA catalytic activity) [Hou 2015]
Function in Schistosoma japonicum: physiological function (the enzyme induces early humoral immune responses in infected mice. It may play an important role in the host-parasite interaction) [Hou 2015]
Source tissue in Schistosoma japonicum: subcutaneous tissue (the enzyme is mainly expressed on the teguments of female adult parasites) [Hou 2015]
Names used in Schistosoma japonicum: DNase II [Hou 2015]; Sjda [Hou 2015]

Protein in Drosophila melanogaster: DNaseII (Q7JYM9) [MacLea 2003b]; studied in [Evans 2003, Seong 2006]
Natural substrates and products in Drosophila melanogaster: enzyme is essential to maintaining proper immune function in Drosophila [Seong 2006]
Variants in Drosophila melanogaster: knock-down of enzyme activity by RNAi results in a dramatic reduction in enzymic activity and a significant decrease in total hemocyte numbers. Infection of knock-down flies with Gram negative or positive bacteria results in a severe reduction in fly viability [Seong 2006]
Names used in Drosophila melanogaster: DNase II homolog [MacLea 2003b]

Protein in Caenorhabditis elegans NUC-1: nuc-1 (Q17778) (NUC-1) [MacLea 2003b]; NUC-1 [Evans 2003]
Natural substrates and products in Caenorhabditis elegans NUC-1: The enzyme is required for digesting DNA of apoptotic cell corpses and dietary DNA, it is not required for viability. [MacLea 2003b]; The enzyme plays a role in the degradation of exogenous DNA encountered by phagocytosis and is important for DNA fragmentation and degradation during cell death [Evans 2003]

Protein in Coturnix japonica: japanese quail [Stepinska 2001]
Natural substrates and products in Coturnix japonica: DNA + H2O -> ? (the enzyme could be one of the factors in the late block to polyspermy in the cytoplasm of avian eggs, the enzyme activity might also be responsible for poor efficiency in obtaining transgenic birds by microinjection of exogenous DNA into the fertilised chick ovum) [Stepinska 2001]
Substrates and products in Coturnix japonica: DNA + H2O -> ? (degradation of lambda DNA/HindIII) [Stepinska 2001]
Source tissue in Coturnix japonica: oocyte [Stepinska 2001]

Protein in Drosophila sp. (in: flies): studied in [Liu 2008]
Inhibitors (-) in Drosophila sp. (in: flies): RNAi (expression of a DNase IIĀRNAi construct in flies results in a significant decrease in total hemocyte numbers) [Liu 2008]
Application in Drosophila sp. (in: flies): DNase II enzyme and the ability to clear macromolecular DNA are essential for maintaining proper immune function in Drosophila [Liu 2008]
Names used in Drosophila sp. (in: flies): DNase II [Liu 2008]

Protein in Cornu aspersum: snail [Laval 1973]
Substrates and products in Cornu aspersum: DNA + H2O -> 3'-phosphooligonucleotides + 5'-hydroxyoligonucleotides (calf thymus DNA; product: the 3'-phosphate terminal position contains 78% deoxyadenosine, less than 1% deoxycytidine, 6% deoxyguanosine, 16% thymidine, the 5'-hydroxy position contains 38% thymidine, 24% deoxyguanosine, 21% deoxyadenosine and 17% deoxycytidine) [Laval 1973]
Source tissue in Cornu aspersum: hepatopancreas [Laval 1973]

Protein in Euglena gracilis SM-ZK: SM-ZK [Ikeda 2002]
Substrates and products in Euglena gracilis SM-ZK: DNA + H2O -> 3'-phosphooligonucleotides + 5'-hydroxyoligonucleotides (double-strand and single-strand DNA, but the enzyme acts preferentially on double-strand DNA; product: this endonuclease makes double-strand breaks in the DNA substrate) [Ikeda 2002]

Protein in Rattus norvegicus Fischer: Fischer [Chahory 2004]
Natural substrates and products in Rattus norvegicus Fischer: DNA + H2O -> 3'-phosphooligonucleotides + 5'-hydroxyoligonucleotides (The LEI/L-DNase II pathway is activated in light-induced retinal degeneration) [Chahory 2004]

Protein in Haemonchus contortus: studied in [Liu 2008]
Names used in Haemonchus contortus: DNase II [Liu 2008]

Protein in Caenorhabditis elegans N2 Bristol: N2 Bristol strain [Lai 2009]
Substrates and products in Caenorhabditis elegans N2 Bristol: DNA + H2O -> ? [Lai 2009]

Protein in Caenorhabditis elegans F09G8.2: crn-7 (P34387) (F09G8.2) [MacLea 2003b]

Protein in Caenorhabditis elegans K04H4.6: crn-6 (P34508) (K04H4.6) [MacLea 2003b]

Protein in Burkholderia thailandensis ATCC 700388: BTH_II0389 (Q2T8B0) [Varela-Ramirez 2017]

References:
[Galcheva-Gargova 1985] Galcheva-Gargova, Z.; Davidov, V.; Dessev, G. Formation of single-stranded regions in the course of digestion of DNA with DNaseII and micrococcal nuclease (1985), Arch. Biochem. Biophys., 240, 464-469.
[Drew 1984] Drew, H.R. Structural specificities of five commonly used DNA nucleases (1984), J. Mol. Biol., 176, 535-557.
[Eshima 1983] Eshima, N.; Muta, A.; Anai, M. Inhibitory effect of bovine serum albumin on acid deoxyribonuclease from rat small intestinal mucosa (1983), J. Biochem., 94, 345-352.
[Shakhov 1982] Shakhov, A.N.; Nedospasov, S.A.; Georgiev, G.P. Deoxyribonuclease III as a probe to sequence-specific chromatin organisation: preferential cleavage in the 72 bp modulator sequence of SV40 minichromosome (1982), Nucleic Acids Res., 10, 3951-3965.
[Horz 1980a] Horz, W.; Miller, F.; Klobeck, G.; Zachau, H.G. Deoxyribonuclease II as a probe for chromatin structure. II. Mode of cleavage (1980), J. Biol. Chem., 144, 328-351.
[Horz 1980b] Horz, W.; Zachau, H.G. Deoxyribonuclease II as a probe for chromatin structure. I. Location of cleavage sites (1980), J. Biol. Chem., 144, 305-327.
[Sollner-Webb 1978] Sollner-Webb, B.; Melchior, W.; Felsenfeld jr., G. DNase I, DNase II and staphylococcal nuclease cut at different, yet symmetrically located, sites in the nucleosome core (1978), Cell, 14, 611-627.
[Sieliwanowicz 1975] Sieliwanowicz, B.; Yamamoto, M.; Stasuik, L.; Laskowski sr., M. Studies of specificity of deoxyribonuclease from salmon testes (1975), Biochemistry, 14, 39-46.
[Laval 1973] Laval, J.; Thiery, J.P.; Ehrlich, S.D.; Paoletti, C.; Bernardi, G. Studies on the specificity of an acid deoxyribonuclease from Helix aspersa (Müll.) (1973), Eur. J. Biochem., 40, 133-137.
[Yamamoto 1972] Yamamoto, M.; Bicknell, L.H. Salmon testes deoxyribonuclease: large-scale purification and properties (1972), Arch. Biochem. Biophys., 151, 261-269.
[Slor 1970] Slor, H.; Hodes, M.E. Purification of deoxyribonuclease II from sheep spleen (1970), Arch. Biochem. Biophys., 139, 172-178.
[Popov 2003] Popov, A.P.; Konichev, A.S.; Tsvetkov, I.L. Effect of toxic industrial pollutants on the activity and isoforms of acid DNase in the freshwater snail Viviparus viviparus L (2003), Appl. Biochem. Microbiol., 39, 454-458.
[Ikeda 2002] Ikeda, S.; Takata, N. Deoxyribonuclease II purified from Euglena gracilis SM-ZK, a chloroplast-lacking mutant: comparison with porcine spleen deoxyribonuclease II (2002), Comp. Biochem. Physiol. B, 131, 519-525.
[MacLea 2003b] MacLea, K.S.; Krieser, R.J.; Eastman, A. A family history of deoxyribonuclease II: surprises from Trichinella spiralis and Burkholderia pseudomallei (2003), Gene, 305, 1-12.
[Evans 2003] Evans, C.J.; Aguilera, R.J. DNase II: genes, enzymes and function (2003), Gene, 322, 1-15.
[Stepinska 2001] Stepinska, U.; Olszanska, B. Detection of deoxyribonuclease I and II activities in Japanese quail oocytes (2001), Zygote, 9, 1-7.
[Overbo 2006a] Overbo, K.; Myrnes, B. Deoxyribonuclease II from the Icelandic scallop (Chlamys islandica): isolation and partial characterization (2006), Comp. Biochem. Physiol. B, 143, 315-318.
[Ye 2004] Ye, M.; Hu, Z.; Fan, Y.; He, L.; Xia, F.; Zou, G. Purification and characterization of an acid deoxyribonuclease from the cultured mycelia of Cordyceps sinensis (2004), J. Biochem. Mol. Biol., 37, 466-473.
[Chahory 2004] Chahory, S.; Padron, L.; Courtois, Y.; Torriglia, A. The LEI/L-DNase II pathway is activated in light-induced retinal degeneration in rats (2004), Neurosci. Lett., 367, 205-209.
[Shiomi 2004] Shiomi, K.; Midorikawa, S.; Ishida, M.; Nagashima, Y.; Nagai, H. Plancitoxins, lethal factors from the crown-of-thorns starfish Acanthaster planci, are deoxyribonucleases II (2004), Toxicon, 44, 499-506.
[Fombonne 2006] Fombonne, J.; Padron, L.; Enjalbert, A.; Krantic, S.; Torriglia, A. A novel paraptosis pathway involving LEI/L-DNaseII for EGF-induced cell death in somato-lactotrope pituitary cells (2006), Apoptosis, 11, 367-375.
[Seong 2006] Seong, C.S.; Varela-Ramirez, A.; Aguilera, R.J. DNase II deficiency impairs innate immune function in Drosophila (2006), Cell. Immunol., 240, 5-13.
[Overbo 2006b] Overbo, K.; Myrnes, B. Deoxyribonuclease II from the Icelandic scallop (Chlamys islandica): Isolation and partial characterization (2006), Comp. Biochem. Physiol. B, 143B, 315-318.
[Valamanesh 2007] Valamanesh, F.; Torriglia, A.; Savoldelli, M.; Gandolphe, C.; Jeanny, J.C.; BenEzra, D.; Behar-Cohen, F. Glucocorticoids induce retinal toxicity through mechanisms mainly associated with paraptosis (2007), Mol. Vis., 13, 1746-1757.
[Fafandel 2008] Fafandel, M.; Bihari, N.; Peric, L.; Cenov, A. Effect of marine pollutants on the acid DNase activity in the hemocytes and digestive gland of the mussel Mytilus galloprovincialis (2008), Aquat. Toxicol., 86, 508-513.
[Torriglia 2008] Torriglia, A.; Lepretre, C.; Padron-Barthe, L.; Chahory, S.; Martin, E. Molecular mechanism of L-DNase II activation and function as a molecular switch in apoptosis (2008), Biochem. Pharmacol., 76, 1490-1502.
[Liu 2008] Liu, M.F.; Wu, X.P.; Wang, X.L.; Yu, Y.L.; Wang, W.F.; Chen, Q.J.; Boireau, P.; Liu, M.Y. The functions of Deoxyribonuclease II in immunity and development (2008), DNA Cell Biol., 27, 223-228.
[Lai 2009] Lai, H.; Lo, S.; Kage-Nakadai, E.; Mitani, S.; Xue, D. The roles and acting mechanism of Caenorhabditis elegans DNase II genes in apoptotic DNA degradation and development (2009), PLoS ONE, 4, e7348.
[Hou 2015] Hou, N.; Piao, X.; Cai, P.; Wu, C.; Liu, S.; Xiao, Y.; Chen, Q. A novel Schistosoma japonicum endonuclease homologous to DNase II (2015), BMC Genomics, 16, 126 .
[Qi 2018] Qi, X.; Yue, X.; Han, Y.; Jiang, P.; Yang, F.; Lei, J.J.; Liu, R.D.; Zhang, X.; Wang, Z.Q.; Cui, J. Characterization of two Trichinella spiralis adult-specific DNase II and their capacity to induce protective immunity (2018), Front. Microbiol., 9, 2504 .
[Kovacic 2015] Kovacic, I.; Fafandel, M.; Bihari, N. Lysosomal deoxyribonuclease II from the mussel Mytilus galloprovincialis Characterization and seasonal activity (2015), Mar. Biol. Res., 11, 716-724 .
[Varela-Ramirez 2017] Varela-Ramirez, A.; Abendroth, J.; Mejia, A.A.; Phan, I.Q.; Lorimer, D.D.; Edwards, T.E.; Aguilera, R.J. Structure of acid deoxyribonuclease (2017), Nucleic Acids Res., 45, 6217-6227 .